Wighteone
KEGG compound C10542

## Properties
Formula: C20H18O5
Exact mass: 338.1154
Mol weight: 338.35

## Classification
Lipids > PK  Polyketides > PK12 Flavonoids > PK1205 Isoflavonoids
Phytochemical compounds > Flavonoids > Isoflavonoids > Isoflavones

## Cross-references
CAS: 51225-30-0
PubChem: 12725
LIPIDMAPS: LMPK12050188
KNApSAcK: C00002586
NIKKAJI: J33.879F
